Organism: Escherichia coli K-12 MG1655
Source: RegulonDB 14.5
Location: 325577-329334, reverse strand
Promoter sequences: the transcription start is the capital letter

Genes in order:
1. betI (b0313): DNA-binding transcriptional repressor BetI
2. betB (b0312): betaine aldehyde dehydrogenase
3. betA (b0311): choline dehydrogenase

Transcription units:
- betI, betB, betA, from promoter betIp (sigma70), start -27 from betI, sequence cgtaacaattaagacacattttatattgaacgtccaatcaataaccgctttaatagataaAcaccgctgatgaatggagtg; activated by Cra; repressed by ArcA-phosphorylated, BetI. Unrated evidence, PMID 8626294, 8626295, 31964733.

Operon: betIBA
